Candidate Homo sapiens genes, from OCR of the figure and alias matching: RHO, SLC7A11, GPX4
Candidate Mus musculus genes, from OCR of the figure and alias matching: Rho, Slc7a11, Gpx4

Caption: Overview of cell death in dissociated hESCs. After hESC dissociation, the Rho/ROCK signaling pathway is activated, which leads to anoikis. Inhibition of Rho/ROCK signaling via Y-27632 suppresses hESC death; however, cloning efficiency is still low in many cases. Moreover, dissociation results in cytoskeleton perturbation leading to iron accumulation, which forms hydroxyl/peroxyl radicals via the Fenton reaction. Hydrogen atoms from polyunsaturated fatty acids (PUFAs) combine to form a lipid radical, which interacts quickly with oxygen to form lipid peroxide. This process can be inhibited by ferrostatin-1 (fer-1). Lipid peroxides can be degraded into reactive aldehydes, such as malondialdehyde (MDA). Decreased iron overload by iron chelators such as deferoxamine (DFO) inhibits dissociation-induced ferroptosis in hESCs. Activation of p53 is required for ferroptosis in dissociated hESCs. Direct transcriptional suppression of SLC7A11, a major component of system XC−, is required for ferroptosis. The xCT antiporter (consisting of two subunits SLC7A11 and SLC3A2) is responsible for maintaining redox homeostasis through importing cystine, subsequently GSH synthesis. Reduced GSH is converted to oxidized GSH by glutathione peroxidase 4 (GPX4), which also reduces lipid hydroperoxides to their corresponding alcohols or free hydrogen peroxide to water. Through the elevation of SLC7A11 and GPX4 expression, which enables cystine intracellular uptake, Nrf2 is thought to be a critical negative regulator of ferroptosis. hESC, human embryonic stem cell; Nrf2, nuclear factor erythroid 2–related factor 2; ROCK, Rho kinase.
Paper: Monitoring the induction of ferroptosis following dissociation in human embryonic stem cells. Shahnaz Babaei-Abraki, et al. J Biol Chem. 2022 May;298(5):101855. PMC9034286, F6
Pathway figure: Monitoring the induction of ferroptosis following dissociation in human embryonic stem cells
